EC 2.4.1.B53: hesperetin 7-O-glucoside 6''-O-rhamnosyltransferase (BRENDA)
Reaction: UDP-L-rhamnose + hesperetin 7-O-beta-D-glucoside = UDP + hesperetin 7-O-[alpha-L-rhamnosyl-(1->6)-beta-D-glucoside]
Class: Transferases > Glycosyltransferases > Hexosyltransferases
Synonyms: 1,6-rhamnosyltransferase, 1,6RhaT, branch-forming flavanone-7-O-glucose 1,6-rhamnosyltransferase, F3G6''Rt, flavanone-7-O-glucose-1,6-rhamnosyltransferase, flavonol 3-O-glucoside (1 ->6) rhamnosyltransferase
MetaCyc pathways: hesperitin glycoside biosynthesis; naringenin glycoside biosynthesis; rutin biosynthesis
KEGG pathways: Anthocyanin biosynthesis; Biosynthesis of secondary metabolites; Flavone and flavonol biosynthesis

Frydman, A.; Liberman, R.; Huhman, D.V.; Carmeli-Weissberg, M.; Sapir-Mir, M.; Ophir, R.; W Sumner, L.; Eyal, Y. The molecular and enzymatic basis of bitter/non-bitter flavor of citrus fruit: evolution of branch-forming rhamnosyltransferases under domestication (2013), Plant J., 73, 166-178.
Organisms: Citrus clementina, Citrus reticulata, no activity in Citrus maxima, Citrus sinensis
Protein: A7ISD3 [Citrus sinensis]
Natural substrates and products: the enzyme specifically catalyzes rhamnosylation of 7-O-glucosides of flavanones, flavones, flavonols, and anthocyanidins at position 6 of the glucose moiety [Citrus reticulata, Citrus clementina, Citrus sinensis]; UDP-L-rhamnose + hesperetin 7-O-beta-D-glucoside -> UDP + hesperetin 7-O-[alpha-L-rhamnosyl-(1->6)-beta-D-glucoside] (product: i.e. hesperidin) [Citrus reticulata, Citrus clementina, Citrus sinensis]; UDP-L-rhamnose + naringenin 7-O-beta-D-glucoside -> UDP + naringenin 7-O-[alpha-L-rhamnosyl-(1->6)-beta-D-glucoside] (product: i.e. narirutin) [Citrus reticulata, Citrus clementina, Citrus sinensis]
Substrates and products: Cs1,6RhaT catalyzes branched-chain rhamnosylation of both 7-O-beta-D-glucoside and 3-O-beta-D-glucoside substrates [Citrus reticulata, Citrus clementina]; Cs1,6RhaT is a substrate-promiscuous flavonoid branchforming rhamnnosyltransferase, Cs1,6RhaT catalyzes branched-chain rhamnosylation of both 7-O-beta-D-glucoside and 3-O-beta-D-glucoside substrates [Citrus sinensis]; UDP-L-rhamnose + cyanidin 3-O-beta-D-glucoside -> UDP + cyanidin 3-O-[alpha-L-rhamnosyl-(1->6)-beta-D-glucoside] (a anthocyanidin 7-O-glucoside) [Citrus reticulata, Citrus clementina, Citrus sinensis]; UDP-L-rhamnose + diosmetin 7-O-beta-D-glucoside -> UDP + diosmetin 7-O-[alpha-L-rhamnosyl-(1->6)-beta-D-glucoside] (a flavone 7-O-glucoside; product: i.e. diosmin) [Citrus reticulata, Citrus clementina, Citrus sinensis]; UDP-L-rhamnose + kaempferol 3-O-beta-D-glucoside -> UDP + kaempferol 3-O-[alpha-L-rhamnosyl-(1->6)-beta-D-glucoside] (a flavonol 7-O-glucoside) [Citrus reticulata, Citrus clementina, Citrus sinensis]; UDP-L-rhamnose + kaempferol 7-O-beta-D-glucoside -> UDP + kaempferol 7-O-[alpha-L-rhamnosyl-(1->6)-beta-D-glucoside] (a flavonol 7-O-glucoside) [Citrus reticulata, Citrus clementina, Citrus sinensis]; UDP-L-rhamnose + peonidin 3-O-beta-D-glucoside -> UDP + peonidin 3-O-[alpha-L-rhamnosyl-(1->6)-beta-D-glucoside] (a anthocyanidin 7-O-glucoside) [Citrus reticulata, Citrus clementina, Citrus sinensis]; UDP-L-rhamnose + quercetin 3-O-beta-D-glucoside -> UDP + quercetin 3-O-[alpha-L-rhamnosyl-(1->6)-beta-D-glucoside] (a flavonol 7-O-glucoside) [Citrus reticulata, Citrus clementina, Citrus sinensis]; UDP-L-rhamnose + quercetin 7-O-beta-D-glucoside -> UDP + quercetin 7-O-[alpha-L-rhamnosyl-(1->6)-beta-D-glucoside] (a flavonol 7-O-glucoside) [Citrus reticulata, Citrus clementina, Citrus sinensis]
Function: metabolism (the enzyme is involved in the biosynthesis of flavonoid branched-chain glycosides in Citrus, overview. 1,6RhaT is a branch-forming enzyme directing biosynthesis of the tasteless flavanone rutinoside compounds in non-bitter Citrus species) [Citrus reticulata, Citrus clementina, Citrus sinensis]
Source tissue: fruit (high in young fruits) [Citrus reticulata, Citrus clementina, Citrus sinensis]; leaf (high in young leaves) [Citrus reticulata, Citrus clementina, Citrus sinensis]
Cloning: DNA and amino acid sequence determination and analysis, phylogenetic analysis, expression of 1,6RhaT in BY-2 cells [Citrus reticulata, Citrus clementina, Citrus sinensis]
Names used: 1,6-rhamnosyltransferase [Citrus reticulata, Citrus clementina, Citrus sinensis]; 1,6RhaT [Citrus reticulata, Citrus clementina, Citrus sinensis]; branch-forming flavanone-7-O-glucose 1,6-rhamnosyltransferase [Citrus reticulata, Citrus clementina, Citrus sinensis]; flavanone-7-O-glucose-1,6-rhamnosyltransferase [Citrus reticulata, Citrus clementina, Citrus sinensis]

Ohashi, T.; Hasegawa, Y.; Misaki, R.; Fujiyama, K. Substrate preference of citrus naringenin rhamnosyltransferases and their application to flavonoid glycoside production in fission yeast (2016), Appl. Microbiol. Biotechnol., 100, 687-696.
Organisms: Citrus maxima, Citrus sinensis
Protein: A0A0P0YNP7 [Citrus maxima]; A7ISD3 [Citrus sinensis]
Substrates and products: no substrates: UDP-Xyl, UDP-Glc [Citrus sinensis, Citrus maxima]; UDP-L-rhamnose + naringenin 7-O-beta-D-glucoside -> UDP + naringenin 7-O-[alpha-L-rhamnosyl-(1->6)-beta-D-glucoside] [Citrus sinensis, Citrus maxima]; UDP-L-rhamnose + quercetin 3-O-beta-D-glucoside -> UDP + quercetin 3-O-[alpha-L-rhamnosyl-(1->6)-beta-D-glucoside] [Citrus sinensis, Citrus maxima]
Subunits: x * 54000, SDS-PAGE [Citrus maxima]
Molecular weight: 54000 Da (x * 54000, SDS-PAGE) [Citrus maxima]
Cloning: expression in Schizosaccharomyces pombe [Citrus sinensis, Citrus maxima]
Application: synthesis (naringin and narirutin are produced from naringenin-7-O-glucoside using engineered fission yeast expressing the Arabidopsis thaliana rhamnose synthase RHM2 and the Citrus maxima alpha1,2-rhamnosyltransferase or the Citrus sinensis alpha16rhamnosyl transferase genes as a whole-cell-biocatalyst) [Citrus sinensis, Citrus maxima]

Rojas Rodas, F.; Rodriguez, T.; Murai, Y.; Iwashina, T.; Sugawara, S.; Suzuki, M.; Nakabayashi, R.; Yonekura-Sakakibara, K.; Saito, K.; Kitajima, J.; Toda, K.; Takahashi, R. Linkage mapping, molecular cloning and functional analysis of soybean gene Fg2 encoding flavonol 3-O-glucoside (1->6) rhamnosyltransferase (2014), Plant Mol. Biol., 84, 287-300.
Organisms: Glycine max
Substrates and products: enzyme prefers kaempferol to quercetin as an aglycon, and 3-O-galactosides to 3-O-glucosides as a glycosylation pattern. No substrates: UDP-glucose, UDP-galactose, UDP-glucuronic acid. Poor substrate: UDP-arabinose; UDP-L-rhamnose + kaempferol 3-O-beta-D-galactoside -> UDP + kaempferol 3-O-[alpha-L-rhamnosyl-(1->6)-beta-D-galactoside] (152% of the activity with kaempferol 3-O-beta-D-glucoside); UDP-L-rhamnose + kaempferol 3-O-beta-D-glucoside -> UDP + kaempferol 3-O-[alpha-L-rhamnosyl-(1->6)-beta-D-glucoside] (product: single product); UDP-L-rhamnose + quercetin 7-O-beta-D-galactoside -> UDP + quercetin 7-O-[alpha-L-rhamnosyl-(1->6)-beta-D-galactoside] (129% of the activity with kaempferol 3-O-beta-D-glucoside); UDP-L-rhamnose + quercetin 7-O-beta-D-glucoside -> UDP + quercetin 7-O-[alpha-L-rhamnosyl-(1->6)-beta-D-glucoside] (75% of the activity with kaempferol 3-O-beta-D-glucoside)
Source tissue: leaf
Names used: F3G6''Rt; flavonol 3-O-glucoside (1 ->6) rhamnosyltransferase